Organism: Homo sapiens
Source: UbiBrowser, known E3 ligase substrates

Substrates (2):
- NANOS2 (nanos C2HC-type zinc finger 2): PMID 20603330
- NOS2 (nitric oxide synthase 2): PMID 20603330

E3 family: SOCS_VHL_BC-box
E3 ubiquitin ligase: SPSB2 (splA/ryanodine receptor domain and SOCS box containing 2)
